microRNA: hsa-miR-607
Species: Homo sapiens
Database: miRTarBase
Content: experimentally tested microRNA to target interactions; genes are those of the organism named

Repressed targets with strong evidence (1):
- FTO (FTO alpha-ketoglutarate dependent dioxygenase): Luciferase reporter assay, Western blotting, qRT-PCR; PMID 33879631

Weak evidence from HITS-CLIP, PMID 19536157 (21):
COA4, CRIPT, FGF2, GEM, HELLS, KSR2, MC2R, MYOCD, PDLIM5, PTBP3, RAD52, RHOA, SH3TC2, TASOR, TNFRSF10B, TRUB2, TSLIG3B, TTC39C, ZBTB39, ZNF549, ZPBP

Weak evidence from HITS-CLIP, PMID 21572407 (2):
- EXOC2 (exocyst complex component 2)
- PRRC2C (proline rich coiled-coil 2C)

Weak evidence from HITS-CLIP, PMID 23313552 (10):
- AMFR (autocrine motility factor receptor)
- CIAO2A (cytosolic iron-sulfur assembly component 2A)
- CTNNB1 (catenin beta 1)
- HACD2 (3-hydroxyacyl-CoA dehydratase 2)
- HMGN1 (high mobility group nucleosome binding domain 1)
- MCTS1 (MCTS1 re-initiation and release factor)
- NASP (nuclear autoantigenic sperm protein)
- PDE3A (phosphodiesterase 3A)
- PTPN12 (protein tyrosine phosphatase non-receptor type 12)
- TNPO1 (transportin 1)

Weak evidence from HITS-CLIP, PMID 23824327 (80):
ABCB5, ABHD10, ADCYAP1, ALKBH4, BRI3BP, BSDC1, C1orf56, CCDC71L, CDK6, CERKL, CLEC17A, CLIC5, COMMD2, COX19, CREB5, CRISP1, CSRNP3, CUBN, DARS1, DNAAF9, DTX3L, ELAVL4, EXOC5, FAAP24, FGF10,
FGF19, FNDC5, FSHB, GALM, GPR171, GTF2I, HCFC2, HRK, HYCC2, IFNB1, IFT38, IGSF9B, IRX2, KANSL1L, KDSR, KLHDC10, KLHL28, LRAT, MAP3K7, MRPL44, OR9Q1, PAFAH1B1, PALD1, PCNX2, PDE7B,
PHF13, PNO1, POFUT4, POLR2D, PPARA, PRDM10, RALGAPB, RNF128, SACK1F, SALL1, SH3KBP1, SLC19A1, SLC6A6, SNAP29, SPTY2D1, SRSF2, TMEM170A, TMTC1, TNFRSF9, TRAPPC8, TSPAN1, UBE4B, WASF3, WDR59, WDR75,
ZC3H12C, ZNF124, ZNF225, ZNF514, ZNF99

Weak evidence from HITS-CLIP, PMID 27418678 (3):
- CACNA1A (calcium voltage-gated channel subunit alpha1 A)
- RRAGC (Ras related GTP binding C)
- ZNF431 (zinc finger protein 431)

Weak evidence from PAR-CLIP, HITS-CLIP, PMID 21572407 (1):
CYP4V2

Weak evidence from PAR-CLIP, PMID 20371350 (24):
ALKBH5 ARL5B ATF7IP CHERP CREBZF DEK E2F3 ELOA ETS2 HMGN2 LBR NACA NACA2 NHS NRBF2 PEG10 SCML2 SRSF1 TCERG1 TRIM10 USP15 VPS50 WEE1 ZNF805

Weak evidence from PAR-CLIP, PMID 21572407 (15):
CNKSR3, MAPK1IP1L, ITM2A, CLN8, CYP26B1, CTTNBP2NL, ENPP5, STXBP2, NDUFB5, RPL7L1, RNF41, TSPAN12, ZNF146, ZFHX3, FOXP1

Weak evidence from PAR-CLIP, PMID 22012620 (18):
NDNF PPP1CB BPTF ZNF527 NUDT21 VLDLR LRRC8A SGCD CIT MRTFB MRS2 IKZF5 FRK TMEM119 HEPHL1 HACD3 SAR1B PLGRKT

Weak evidence from PAR-CLIP, PMID 22100165 (7):
JAG1, KLF9, AVPR1A, MGAT4C, DRC9, TEX35, CCNT2

Weak evidence from PAR-CLIP, PMID 22291592 (1):
- MORC1 (MORC family CW-type zinc finger 1)

Weak evidence from PAR-CLIP, PMID 23446348 (14):
TAFA1, DEPDC1, TMF1, HOXB3, SCD, PRDX3, FBXO41, PRKAA1, SLC38A1, YAF2, NPM1, TOR1B, CPEB4, ZNF121

Weak evidence from PAR-CLIP, PMID 23592263 (14):
ANKRD46, ATXN7L3, ATXN7L3B, CCT2, ESF1, GADD45A, HMGCS1, KLF10, PDIA6, PTEN, TNRC6A, VPS52, YRDC, YTHDC1

Weak evidence from PAR-CLIP, PMID 24398324 (2):
- PTPN4 (protein tyrosine phosphatase non-receptor type 4)
- YWHAZ (tyrosine 3-monooxygenase/tryptophan 5-monooxygenase activation protein zeta)

Weak evidence from PAR-CLIP, PMID 26701625 (5):
- ADCY9 (adenylate cyclase 9)
- CSNK2A1 (casein kinase 2 alpha 1)
- GPATCH3 (G-patch domain containing 3)
- HSPA8 (heat shock protein family A (Hsp70) member 8)
- ZNF740 (zinc finger protein 740)

Weak evidence from PAR-CLIP, PMID 27292025 (14):
- ZMPSTE24 (zinc metallopeptidase STE24)
- NUCLEOLIN (nucleolin multifunctional protein)
- ESCO1 (establishment of sister chromatid cohesion N-acetyltransferase 1)
- QSOX1 (quiescin sulfhydryl oxidase 1)
- ARHGEF39 (Rho guanine nucleotide exchange factor 39)
- LYSET (lysosomal enzyme trafficking factor)
- DSEL (dermatan sulfate epimerase like)
- POLR3F (RNA polymerase III subunit F)
- CDKL2 (cyclin dependent kinase like 2)
- PLA2G12A (phospholipase A2 group XIIA)
- MAGEA12 (MAGE family member A12)
- NCOA4 (nuclear receptor coactivator 4)
- MRPL50 (mitochondrial ribosomal protein L50)
- PAICS (phosphoribosylaminoimidazole carboxylase and phosphoribosylaminoimidazolesuccinocarboxamide synthase)
